A lipid-related gene of Rattus norvegicus (LIPID MAPS Proteome Database).

EC Number: 3.4.19.12
GO function: chromatin binding (ISS); ubiquitin thiolesterase activity (ISS); ubiquitin-specific protease activity (ISS)
GO process: monoubiquitinated histone H2A deubiquitination (ISS); monoubiquitinated protein deubiquitination (ISS); protein K48-linked deubiquitination (ISS); protein deubiquitination (ISS); regulation of cell cycle (ISS); regulation of cell growth (ISS); ubiquitin-dependent protein catabolic process (IEA)
GO component: PR-DUB complex (ISS); cytoplasm (ISS); nucleus (ISS)
Domains: Peptidase_C12_UCH

The entry described above is Bap1, BRCA1 associated protein-1 (ubiquitin carboxy-terminal hydrolase) (Rattus norvegicus).